Organism: Novosphingobium aromaticivorans (strain ATCC 700278 / DSM 12444 / CCUG 56034 / CIP 105152 / NBRC 16084 / F199)

Sub-pathway: isopentenyl diphosphate from 1-deoxy-D-xylulose 5-phosphate
Step 2 of 6: Bifunctional enzyme IspD/IspF, gene ispDF (Saro_1925), UniProt Q2G708, EC 2.7.7.60, 4.6.1.12
  2-C-methyl-D-erythritol 4-phosphate + CTP + H(+) = 4-CDP-2-C-methyl-D-erythritol + diphosphate [RHEA:13429]
  4-CDP-2-C-methyl-D-erythritol 2-phosphate = 2-C-methyl-D-erythritol 2,4-cyclic diphosphate + CMP [RHEA:23864]
  Cofactors: a divalent metal cation
  Function: Bifunctional enzyme that catalyzes the formation of 4-diphosphocytidyl-2-C-methyl-D-erythritol from CTP and 2-C-methyl-D-erythritol 4-phosphate (MEP) (IspD), and catalyzes the conversion of 4-diphosphocytidyl-2-C-methyl-D-erythritol 2-phosphate (CDP-ME2P) to 2-C-methyl-D-erythritol 2,4-cyclodiphosphate (ME-CPP) with a corresponding release of cytidine 5-monophosphate (CMP) (IspF).
  Evidence for the pathway: by sequence model
Step 3 of 6: 4-diphosphocytidyl-2-C-methyl-D-erythritol kinase, gene ispE (Saro_1782), UniProt Q2G7F1, EC 2.7.1.148
  4-CDP-2-C-methyl-D-erythritol + ATP = 4-CDP-2-C-methyl-D-erythritol 2-phosphate + ADP + H(+) [RHEA:18437]
  Evidence for the pathway: by sequence model
Step 4 of 6: Bifunctional enzyme IspD/IspF, gene ispDF (Saro_1925), UniProt Q2G708, EC 2.7.7.60, 4.6.1.12
  2-C-methyl-D-erythritol 4-phosphate + CTP + H(+) = 4-CDP-2-C-methyl-D-erythritol + diphosphate [RHEA:13429]
  4-CDP-2-C-methyl-D-erythritol 2-phosphate = 2-C-methyl-D-erythritol 2,4-cyclic diphosphate + CMP [RHEA:23864]
  Cofactors: a divalent metal cation
  Evidence for the pathway: by sequence model

Pathway: isopentenyl diphosphate biosynthesis via DXP pathway (isoprenoid biosynthesis) in Novosphingobium aromaticivorans (strain ATCC 700278 / DSM 12444 / CCUG 56034 / CIP 105152 / NBRC 16084 / F199).
